Pathway figure: Gene Network A
Paper: Up regulation in gene expression of chromatin remodelling factors in cervical intraepithelial neoplasia. Ashleen Shadeo, et al. BMC Genomics. 2008;9:64-64. PMC2277413, F4
Candidate Homo sapiens genes, from OCR of the figure and alias matching: EDN3, RAB4A, PTEN, EBP, KLF6, CITED2, MYBL2, TLE2, AURKA, SAP30, NCOR1, SMARCC2, SF3B3, TRIM28

Caption: Gene Network A. Green denotes loss in expression in CIN III while red indicates gain. Intensity of colour signifies magnitude of change. Solid lines indicated direct interactions while dashed lines indicate indirect interactions as described by Ingenuity Pathway Systems. Functions influenced by Network A include cell cycle, cancer and cell morphology.
